MNXR97432: Dihydropyrimidinase

Reaction: H(+) + 3-(carbamoylamino)propanoate = 5,6-dihydrouracil + H2O
Mass and charge balanced.
Compounds:
- H(+) (MNXM1; mnx:PROTON), H, charge 1, SMILES [H+]
- 3-(carbamoylamino)propanoate (MNXM802; chebi:11892), C4H7N2O3, charge -1, SMILES NC(=O)NCCC(=O)[O-]
- 5,6-dihydrouracil (MNXM506; chebi:15901), C4H6N2O2, charge 0, SMILES O=C1CCNC(=O)N1
- H2O (WATER; mnx:WATER), H2O, charge 0, SMILES [H]O[H]
EC numbers: 3.5.2.2 (dihydropyrimidinase)

The same reaction in each source database:
- BiGG DHPD (Dihydropyrimidinase): N-Carbamoyl-beta-alanine = 5,6-dihydrouracil + H2O H2O
- BiGG DHPM1 (Dihydropyrimidinase (5,6-dihydrouracil)): H+ + N-Carbamoyl-beta-alanine = 5,6-dihydrouracil + H2O H2O
- KEGG R02269 (5,6-dihydrouracil amidohydrolase): 5,6-Dihydrouracil + H2O <=> 3-Ureidopropionate
- MetaCyc DIHYDROPYRIMIDINASE-RXN: H2O + 5,6-dihydrouracil <=> H+ + 3-ureidopropanoate
- Rhea 16121: 5,6-dihydrouracil + H2O = 3-(carbamoylamino)propanoate + H(+)
- SABIO-RK 503: H2O + 5,6-Dihydrouracil = N-Carbamoyl-beta-alanine
- ModelSEED rxn01626 (5,6-Dihydrouracil amidohydrolase; 5,6-dihydropyrimidine amidohydrolase; D-hydantoinase; Dihydropyrimidinase; R02269; dihydropyrimidinase (5,6-dihydrouracil); hydantoin peptidase; hydantoinase; hydropyrimidine hydrase; pyrimidine hydrase): H2O + Hydrouracil = H+ + 3-Ureidopropanoate
- ModelSEED rxn31924 (Dihydropyrimidinase; 5,6-Dihydrouracil amidohydrolase; 5,6-dihydropyrimidine amidohydrolase; D-hydantoinase; dihydropyrimidinase (5,6-dihydrouracil); hydantoin peptidase; hydantoinase; hydropyrimidine hydrase; pyrimidine hydrase; rxn261_p): H2O + Hydrouracil = H+ + 3-Ureidopropanoate
- VMH DHPM1: Water + 5,6-dihydrouracil => h + N-carbamoyl-beta-alaninate
